Amplification of the 20q Chromosomal Arm Occurs Early in Tumorigenic Transformation and May Initiate Cancer
Amplification of the 20q Chromosomal Arm Occurs Early in Tumorigenic Transformation and May Initiate Cancer. Yuval Tabach, et al. PLoS One. 2011;6(1):e14632. PMC3031497, F7

Using Ingenuity Pathway Analysis (IPA, see Methods), we summarized the known regulatory interaction of "cancer initiating genes" with the "potential regulator genes" and transcription factors (blue arrows). When no direct connection was found, we searched for indirect connections through mediator genes. If more than one such gene was found, we connected representative interactions (green arrow). Finally, we connected the genes in the lists to known cancer related pathways, based on the IPA database. First row: the list of "cancer initiating genes" which are located on 20q13. Second row: mediators - genes that have protein-protein interaction with the "cancer initiating genes" or are regulated by these genes and are also known regulators of the "potential regulator genes". Third row: The transcription factors that were found by POC. 4th row: the "potential regulator genes". 5th row: the list of cancer pathways as defined by IPA and the "potential regulator genes" from our analysis that belong to these pathways. We filtered out the"potential regulator genes" and transcription factors for which no direct or through one mediator connection to our "cancer initiating genes" were found.

Text mining of the figure suggests these Homo sapiens genes: RAE1, TOMM34, RPS21, UBE2C, VAPB
